PRSS27 (Homo sapiens): relations recorded in Comparative Toxicogenomics Database

PRSS27 is affected by 4,4'-sulfonyldiphenol [PMID 27685785]; N(alpha)-methyl-L-tryptophan [PMID 31054353]; Resveratrol [PMID 23557933]; acrylamide [PMID 32763439]; benzo[a]pyrene [PMID 27901495, 30157460]; bisphenol A [PMID 31601247]; diazinon [PMID 22964155]; gold molecular entity [PMID 34973136]; paracetamol [PMID 22230336]; rotenone [PMID 29955902]; silicon dioxide [PMID 25895662]; valproic acid [PMID 29154799].